Feedback inhibition of the phosphatidylinositol 3—kinase (PI3K) pathway
PTEN and the PI3-Kinase Pathway in Cancer. Nader Chalhoub, et al. Annu Rev Pathol. ;4:127-150. PMC2710138, F8

Feedback inhibition of the phosphatidylinositol 3—kinase (PI3K) pathway. Activated AKT regulates cellular growth through mammalian target of rapamycin (mTOR), a key player in protein synthesis and translation. mTOR forms part of two distinct complexes known as mTORC1 (which contains mTOR, Raptor, mLST8, and PRAS40) and mTORC2 (which contains mTOR, Rictor, mLST8, and mSIN1). mTORC1 is sensitive to rapamycin and controls protein synthesis and translation, at least in part, through p70S6K and eukaryotic translation initiation factor 4E—binding protein 1 (4E-BP1). AKT phosphorylates and inhibits tuberous sclerosis complex 2 (TSC2), resulting in increased mTORC1 activity. AKT also phosphorylates PRAS40, thus relieving the PRAS40 inhibitory effect on mTOR and the mTORC1 complex. mTORC2 and 3-phosphoinositide-dependent kinase (PDK1) phosphorylate AKT on Ser473 and Thr308, respectively, rendering it fully active. mTORC1-activated p70S6K can phosphorylate insulin receptor substrate 1 (IRS1), resulting in inhibition of PI3K activity. In addition, PDK1 phosphorylates and activates p70S6K and p90S6K. The latter has been shown to inhibit TSC2 activity through direct phosphorylation. Conversely, LKB1-activated AMP-activated protein kinase (AMPK) and glycogen synthase kinase 3 (GSK3) activate the TSC1/TSC2 complex through direct phosphorylation of TSC2. Thus, signals through PI3K as well as through LKB1 and AMPK converge on mTORC1. Inhibition of mTORC1 can lead to increased insulin receptor—mediated signaling, and inhibition of PDK1 may lead to activation of mTORC1 and may, paradoxically, promote tumor growth.

Text mining of the figure suggests these Homo sapiens genes: PTEN, PDK1, MTOR, MLST8, RICTOR, TSC2, RHEB
